GABARAPL2 (GABA(A) receptor-associated protein-like 2)
Signalling relations curated in SPIKE. Organism: Homo sapiens.

- Member of: GATE-16-PE (complex); GABARAP family (family)
- Upstream: ATG4A activates (+) GABARAPL2 by proteolytic processing [Scherz-Shouval 2003, PMID 12473658]
- Upstream: ATG4B activates (+) GABARAPL2 by proteolytic processing [Tanida 2004, PMID 15187094] [Hemelaar 2003, PMID 14530254]
- Upstream: ATM regulates (effect not stated) GABARAPL2 by phosphorylation [Matsuoka 2007, PMID 17525332]
- Interacts with: GABARAP [PMID 20562859]; HADHA [PMID 20562859]; HBG1 (Y2H) [PMID 17145710, 17353931]; HBB (Y2H) [PMID 17145710]; PFKP (Y2H) [PMID 17145710, 17353931]; DNAAF4 [PMID 20562859]; GSPT1 (Y2H) [PMID 17145710]; VPS35 (Y2H) [PMID 17145710, 17353931]; ATG3 (Y2H) [PMID 16303767, 17145710, 17353931, 20562859]; STBD1 [PMID 20562859]; NIPSNAP2 (Y2H) [PMID 17145710, 17353931, 20562859]; SIGLEC7 (IP) [PMID 17353931]; RABGAP1 [PMID 20562859]; DYNC1H1 (Y2H) [PMID 17145710, 17353931]; ATG4B (IP) [PMID 16169070, 17353931, 20562859]; DNAH7 (Y2H) [PMID 17145710, 17353931]; EIF4G1 (Y2H) [PMID 17145710, 17353931]; KEAP1 [PMID 20562859]; NCOA7 [PMID 20562859]; EZR (Y2H) [PMID 17145710, 17353931]; WDR62 [PMID 20562859]; HHIP (IP) [PMID 17353931]; PDIA2 (IP) [PMID 17353931]; RAB7B (IP) [PMID 17353931]; IRGQ (Y2H) [PMID 17145710, 17353931]
- Interacts with: POLD1 (Y2H) [PMID 17145710, 17353931]; CBR1 (Y2H) [PMID 17145710, 17353931]; PPP2R2B (Y2H) [PMID 17145710]; PRKCSH (Y2H) [PMID 17145710, 17353931]; PSMA7 (Y2H) [PMID 17145710, 17353931]; PSMD1 (Y2H) [PMID 17145710]; ULK1 (IP) [PMID 20562859]; PSMA1 (Y2H) [PMID 17145710, 17353931]; KPNA6 (Y2H) [PMID 17145710, 17353931]; USP11 [PMID 20562859]; ECHS1 (Y2H) [PMID 17145710]; RCN2 [PMID 20562859]; RANGAP1 (Y2H) [PMID 17145710, 17353931]; NIPSNAP1 (Y2H) [PMID 17145710]; KHSRP (Y2H) [PMID 17145710]; YARS1 (Y2H) [PMID 17145710]; BCL2L13 (IP) [PMID 16189514]; RPL22 (Y2H) [PMID 17145710]; TTBK1 (IP) [PMID 17353931]; VDAC1 (Y2H) [PMID 17145710, 17353931]; RPN1 (Y2H) [PMID 17145710]; EPPK1 (Y2H) [PMID 17145710, 17353931]; ANXA2 (Y2H) [PMID 17145710, 17353931]; RAB7A (Y2H) [PMID 17145710]; ATG7 (Y2H) [PMID 16303767, 17145710, 20562859]
- Interacts with: HPRT1 (Y2H) [PMID 17145710, 17353931]; SQSTM1 (IP) [PMID 16189514, 20562859]; MCM7 (Y2H) [PMID 17145710, 17353931]; NBR1 (Y2H) [PMID 19250911]; IPO5 [PMID 20562859]; UBE2O (Y2H) [PMID 19549727]; TBC1D2B [PMID 20562859]; HACD3 [PMID 20562859]; ST13 (Y2H) [PMID 17145710]; MLX (IP) [PMID 16189514]; CALCOCO2 (Y2H) [PMID 16189514, 17145710]; NEK9 (Y2H) [PMID 17145710, 17353931, 20562859]; KBTBD6 [PMID 20562859]; P4HB (Y2H) [PMID 17145710]; CLTC [PMID 20562859]; NEK8 (IP) [PMID 17353931]; PCMT1 (Y2H) [PMID 17145710]; TKT (Y2H) [PMID 17145710]; NEDD4 [PMID 20562859]; LRSAM1 (IP) [PMID 16169070, 16713569]; LRPPRC (Y2H) [PMID 17145710, 17353931]; PI4K2A [PMID 20562859]; TBC1D5 (IP) [PMID 16189514, 16713569]; NASP (Y2H) [PMID 17145710]; UBA5 (IP) [PMID 16189514, 20562859]